Pathway: coenzyme A biosynthesis
Organism: Shewanella pealeana (strain ATCC 700345 / ANG-SQ1)

Class: Cofactor biosynthesis

Sub-pathway: CoA from (R)-pantothenate
Step 1 of 5: Pantothenate kinase, gene coaA (Spea_0169), UniProt A8GYW1, EC 2.7.1.33
  (R)-pantothenate + ATP = (R)-4'-phosphopantothenate + ADP + H(+) [RHEA:16373]
  Location: Cytoplasm
  Evidence for the pathway: by sequence model
Step 4 of 5: Phosphopantetheine adenylyltransferase, gene coaD (Spea_4107), UniProt A8HA30, EC 2.7.7.3
  (R)-4'-phosphopantetheine + ATP + H(+) = 3'-dephospho-CoA + diphosphate [RHEA:19801]
  Cofactors: Mg(2+)
  Location: Cytoplasm
  Function: Reversibly transfers an adenylyl group from ATP to 4'-phosphopantetheine, yielding dephospho-CoA (dPCoA) and pyrophosphate.
  Evidence for the pathway: by sequence model
